One subsystem of Bordbar2011_TissueSpecific-Adipocyte_MetabolicNetwork (BioModels MODEL1111070000), a genome-scale metabolic model of Homo sapiens: 1 reaction and 2 genes.

reaction | equation | compartment | EC | gene rule | PMID
formimidoyltetrahydrofolate cyclodeaminase | 5-Formiminotetrahydrofolate + 2 H+ <=> 5,10-Methenyltetrahydrofolate + Ammonium | cytoplasm | - | NM_006657.2 or NM_206965.1 | -

Subsystem: Histidine Degradation